Organism: Methanosarcinales
Source: RegPrecise 3
Regulator type: Transcription factor
Regulation mode: repressor
Genomes: Methanosarcina mazei Goe1 (4 genes); Methanosarcina acetivorans C2A (4 genes); Methanosarcina barkeri str. fusaro (4 genes); Methanosaeta thermophila PT (2 genes)
Most common sites: ACCGCTAACTAATGGTTACTAAC, ATTGCTAACTAATGGTTACTAAC, GATGCTAACTATAGGTTACTATC, ATATCTAACTTTTTGTTACTAAC, GTTACTAACCATCAGTTATGATT

Regulated gene orthologs, most conserved first:
- phr (Heat shock response regulator Phr, ArsR family): 4 of 4 genomes (MM1257, MA4576, Mbar_A0909, Mthe_0612)
- vat (ATPase, AAA+ family): 4 of 4 genomes (MM1256, MA4575, Mbar_A0908, Mthe_0613)
- hsp20 (Small heat shock protein 20): 3 of 4 genomes (MM1255, MA4574, Mbar_A0907)

Regulog: Phr - Methanosarcinales
Biological process: Heat shock response
Regulator family: ArsR
